Mce2R - Nocardiaceae
Nocardiaceae, RegPrecise 3

Biological process: Fatty acid metabolism
Regulator family: GntR/Others
Regulator type: Transcription factor
Genomes: Rhodococcus sp. RHA1 (2 genes); Rhodococcus erythropolis PR4 (2 genes); Nocardia farcinica IFM 10152 (3 genes); Rhodococcus opacus B4 (2 genes)
Most common sites: TGCACTGGTAAGACCACTTGA, CTAACTGGTCATACCACTTGA, CAAACTGGTCCAACCAGTTGA, GCAATTGGTCTTACCACGATT, ACGATTGGTCTTACCACTTGA, CGCACTGGTAAGACCACTTGA

Regulated gene orthologs, most conserved first:
- mce2R (Transcriptional regulator, GntR family): 4 of 4 genomes (RHA1_ro01046, RER_01500, nfa16280, ROP_07730)
- fah (Fatty acid hydroxylase FAH1P): 4 of 4 genomes (RHA1_ro01047, RER_01490, nfa1620, ROP_07740)
